# CTP,CTP,ATP:tRNA cytidylyl,cytidylyl,adenylyltransferase
KEGG reaction R09382

Equation
tRNA precursor + 2 CTP + ATP <=> tRNA with a 3' CCA end + 3 Diphosphate

Compounds
ATP (C00002, C10H16N5O13P3)
Diphosphate (C00013, H4P2O7)
CTP (C00063, C9H16N3O14P3)
tRNA precursor (C02211, C10H17O10PR2(C5H8O6PR)n)
tRNA with a 3' CCA end (C19085, C33H45N11O24P3R(C5H8O6PR)n)

Enzymes
CCA tRNA nucleotidyltransferase (EC 2.7.7.72)

Orthologs
tRNA nucleotidyltransferase (CCA-adding enzyme) (cca, K00974): human TRNT1; budding yeast CCA1; Arabidopsis AT1G22660; E. coli cca
tRNA nucleotidyltransferase (CCA-adding enzyme) (cca, K07558)

Comment
three-step reaction (see R09383+R09384+R09386)

Cross-references
RHEA: 14436
